A KEGG ortholog group

## Pathways
  Efferocytosis (map04148)
  Complement and coagulation cascades (map04610)
  Alcoholic liver disease (map04936)
  Prion disease (map05020)
  Pertussis (map05133)
  Chagas disease (map05142)
  Staphylococcus aureus infection (map05150)
  Coronavirus disease - COVID-19 (map05171)
  Systemic lupus erythematosus (map05322)

## Diseases
  Classic complement pathway component defects (H00102)

## Functional classification
  KEGG Orthology (KO) > Brite Hierarchies > Protein families: genetic information processing > Membrane trafficking
  Membrane trafficking > Endocytosis > Phagocytosis > Opsonins

This ortholog is complement C1q subcomponent subunit C.
KEGG ortholog K03988
Symbol: C1QG

## Genes in model organisms
  Homo sapiens (human): C1QC
  Mus musculus (house mouse): C1qc
  Rattus norvegicus (rat): C1qc
  Danio rerio (zebrafish): c1qc

## References
  Hosszu KK et al. Evidence that a C1q/C1qR system regulates monocyte-derived dendritic cell differentiation at the interface of innate and acquired immunity. Innate Immun 16:115-27 (2010) doi:10.1177/1753425909339815
  Petry F et al. Isolation, sequence analysis and characterization of cDNA clones coding for the C chain of mouse C1q. Sequence similarity of complement subcomponent C1q, collagen  type VIII and type X and precerebellin. Eur J Biochem 209:129-34 (1992) PMID:1396691
